Reaction: chenodeoxycholoyl-CoA (MNXM1103837) + propanoyl-CoA (MNXM1364266) = 3alpha,7alpha-dihydroxy-24-oxo-5beta-cholestanoyl CoA (MNXM1104147) + CoA (MNXM727276)
Mass and charge balanced.
Compounds:
- chenodeoxycholoyl-CoA (MNXM1103837; chebi:62989), C45H70N7O19P3S, charge -4, SMILES C[C@H](CCC(=O)SCCNC(=O)CCNC(=O)[C@H](O)C(C)(C)COP(=O)([O-])OP(=O)([O-])OC[C@H]1O[C@@H](N2C=NC3=C2N=CN=C3N)[C@H](O)[C@@H]1OP(=O)([O-])[O-])[C@H]1CC[C@H]2[C@@H]3[C@H](O)C[C@@H]4C[C@H](O)CC[C@]4(C)[C@H]3CC[C@]12C
- propanoyl-CoA (MNXM1364266; chebi:57392), C24H36N7O17P3S, charge -4, SMILES CCC(=O)SCCNC(=O)CCNC(=O)[C@H](O)C(C)(C)COP(=O)([O-])OP(=O)([O-])OC[C@H]1O[C@@H](N2C=NC3=C2N=CN=C3N)[C@H](O)[C@@H]1OP(=O)([O-])[O-]
- 3alpha,7alpha-dihydroxy-24-oxo-5beta-cholestanoyl CoA (MNXM1104147; metacycM:CPD-10591), C48H74N7O20P3S, charge -4, SMILES C[C@H](C(=O)CC[C@@H](C)[C@H]1CC[C@H]2[C@@H]3[C@H](O)C[C@@H]4C[C@H](O)CC[C@]4(C)[C@H]3CC[C@]12C)C(=O)SCCNC(=O)CCNC(=O)[C@H](O)C(C)(C)COP(=O)([O-])OP(=O)([O-])OC[C@H]1O[C@@H](N2C=NC3=C2N=CN=C3N)[C@H](O)[C@@H]1OP(=O)([O-])[O-]
- CoA (MNXM727276; chebi:57287), C21H32N7O16P3S, charge -4, SMILES CC(C)(COP(=O)([O-])OP(=O)([O-])OC[C@H]1O[C@@H](N2C=NC3=C2N=CN=C3N)[C@H](O)[C@@H]1OP(=O)([O-])[O-])[C@@H](O)C(=O)NCCC(=O)NCCS

The same reaction in each source database:
- KEGG: Propanoyl-CoA + Chenodeoxycholoyl-CoA <=> CoA + 3alpha,7alpha-Dihydroxy-5beta-24-oxocholestanoyl-CoA
- MetaCyc: chenodeoxycholoyl-CoA + propanoyl-CoA <= 3alpha,7alpha-dihydroxy-24-oxo-5beta-cholestanoyl CoA + coenzyme A
- ModelSEED: Propionyl-CoA + Chenodeoxycholoyl-CoA = CoA + 3alpha,7alpha-Dihydroxy-5beta-24-oxocholestanoyl-CoA
- ModelSEED: CoA + 3alpha,7alpha-dihydroxy-24-oxo-5beta-cholestanoyl CoA = Propionyl-CoA + Chenodeoxycholoyl-CoA
- VMH: Coenzyme A + 3a,7a-Dihydroxy-5b-24-oxocholestanoyl-CoA => chenodeoxycholoyl coenzyme a + Propanoyl-CoA
- VMH: Coenzyme A + 3a,7a-Dihydroxy-5b-24-oxocholestanoyl-CoA => Propanoyl-CoA + chenodeoxycholoyl coenzyme a

Names: propanoyl-CoA:acetyl-CoA C-acyltransferase; 3alpha,7alpha-dihydroxy-5beta-cholanoyl-CoA:propanoyl-CoA; C-acyltransferase; Propanoyl-CoA:acetyl-CoA C-acyltransferase; R04811; RXN-9850.c; RXN-9850.x; propanoyl-CoA C-acyltransferase
EC numbers: 2.3.1.176 (propanoyl-CoA C-acyltransferase)
Source identifiers: KEGG R04811, MetaCyc RXN-9850, ModelSEED rxn14138, ModelSEED rxn25889, ModelSEED rxn25890, VMH HMR_1710, VMH HMR_1710c
MetaNetX MNXR188833
